Pena Shokeir syndrome Type 2
Organism: Homo sapiens
Source: DisGeNet, disease

Members (4):
1. ERCC1, ERCC2, ERCC5, ERCC6